JD5037
Homo sapiens, Comparative Toxicogenomics Database, MeSH C577200

Effects on cell and tissue processes:
- JD5037 inhibits the reaction [[[osteum co-treated with Palmitic Acid] affects ATP metabolic process] which results in decreased abundance of Adenosine Triphosphate], in Kidney Tubules, Proximal, Cell Line, Transformed (PMID 31454063)
- JD5037 inhibits the reaction [[osteum co-treated with Palmitic Acid] results in decreased mitochondrial DNA replication], in Kidney Tubules, Proximal, Cell Line, Transformed, Mitochondria (PMID 31454063)
